carbamoylated 9beta-mitosane core (cpd47879) in ModelSEED biochemistry

formula C14H17N3O6, charge 0, mass 323.305; SMILES NC(=O)OC[C@@H]1c2c(O)cc(C(=O)[O-])cc2N2C[C@H]([NH3+])[C@@H](O)C12; InChIKey YJWMFHPNMJTZFU-JDTWIBPHSA-N

MetaCyc CPD-21967

Formed in:
- Carbamoylphosphate + 9beta-mitosane core => Phosphate + carbamoylated 9beta-mitosane core (rxn58949)
Consumed in:
- carbamoylated 9beta-mitosane core => 6-demethylmitomycin A (rxn59455)